Integrative scheme of multistep phosphorelay in plants
Non-Canonical Inter-Protein Interactions of Key Proteins Belonging to Cytokinin Signaling Pathways. Ekaterina M. Savelieva, et al. Plants (Basel). 2025 May;14(10). PMC12115143, F1

Integrative scheme of multistep phosphorelay in plants. AHK—Arabidopsis Histidine Kinase; AHK5/CKI2—Arabidopsis Histidine Kinase 5/Cytokinin Independent 2; CHARK-CHASE domain receptor serine/threonine kinase, cytokinin receptor; CKI1—Cytokinin Independent 1, histidine kinase; CRFs—Cytokinin Response Factors; ER—endoplasmic reticulum; ETR1—Ethylene Response 1, ethylene receptor, histidine kinase; HPts—phosphotransfer proteins; PHPs—pseudo-phosphotransfer proteins; PhyB—phytochrome B; OsRAC3—GTP binding protein of GTPase Rac/Rop family; RRA—type-A response regulator; RRB—type-B response regulator; RRC—type-C response regulator; SnRK2s—Sucrose non-fermenting-1-Related Protein Kinases 2; TFs—transcription factors; w/o RD—without receiver domain. Active phosphate is labeled as “P” in the circle. Shaded area—canonical CK signaling pathway

Text mining of the figure suggests these Homo sapiens genes: RAC3, HPT, RRAS
